Pathway figure: The pathway of EGF induced anticipatory UPR activation
Paper: Anticipatory activation of the unfolded protein response by epidermal growth factor is required for immediate early gene expression and cell proliferation. Liqun Yu, et al. Mol Cell Endocrinol. ;422:31-41. PMC4919024, F6
Text mining of the figure suggests these Homo sapiens genes: EGF, FOS, EGR1, BIK, EIF2A

Caption: Schematic of the pathway of EGF induced anticipatory UPR activation.
